Compound: 1-Nonanol
KEGG compound C14696
Also called: n-Nonyl alcohol; 1-Hydroxynonane

[Properties]
Formula: C9H20O
Exact mass: 144.1514
Mol weight: 144.25

[Classification]
Lipids > FA  Fatty acyls > FA05 Fatty alcohols

[Cross-references]
CAS: 143-08-8
PubChem: 17395695
LIPIDMAPS: LMFA05000092
KNApSAcK: C00030830
PDB-CCD: F09[PDBj]
NIKKAJI: J2.549F
